Lanosterol 14-alpha demethylase (ERG11, UniProt P10614)

Organism: Saccharomyces cerevisiae S288C
EC: 1.14.13.70

Function
Catalyzes C14-demethylation of lanosterol which is critical for ergosterol biosynthesis. It transforms lanosterol into 4,4'-dimethyl cholesta-8,14,24-triene-3-beta-ol.

Reactions catalysed
Lanosterol + 3 Oxygen + 3 NADPH => 4,4-Dimethylcholesta-8,14,24-trienol + Formic acid + 3 NADP + 4 Water